MNXR149287: mycothiol:NAD(P)+ oxidoreductase

Reaction: NADP(+) (MNXM5) + 2 Mycothiol (MNXM726900) = Mycothione (MNXM732151) + NADPH (MNXM738702)
Not balanced or not checked.
Compounds:
- NADP(+) (MNXM5; chebi:58349), C21H25N7O17P3, charge -3, SMILES NC(=O)C1=CC=C[N+]([C@@H]2O[C@H](COP(=O)([O-])OP(=O)([O-])OC[C@H]3O[C@@H](N4C=NC5=C4N=CN=C5N)[C@H](OP(=O)([O-])[O-])[C@@H]3O)[C@@H](O)[C@H]2O)=C1
- Mycothiol (MNXM726900; keggG:G11174)
- Mycothione (MNXM732151; keggG:G11175)
- NADPH (MNXM738702; chebi:57783), C21H26N7O17P3, charge -4, SMILES NC(=O)C1=CN([C@@H]2O[C@H](COP(=O)([O-])OP(=O)([O-])OC[C@H]3O[C@@H](N4C=NC5=C4N=CN=C5N)[C@H](OP(=O)([O-])[O-])[C@@H]3O)[C@@H](O)[C@H]2O)C=CC1
EC numbers: 1.8.1.15 (mycothione reductase)

The same reaction in each source database:
- KEGG R06290 (mycothiol:NAD(P)+ oxidoreductase): 2 Mycothiol + NADP+ <=> Mycothione + NADPH + H+
